PPARG agonists inhibit Stat3-mediated IL-6 gene expression in myeloma cells
Anticancer Role of PPARγ Agonists in Hematological Malignancies Found in the Vasculature, Marrow, and Eyes. P. J. Simpson-Haidaris, et al. PPAR Res. 2010;2010:814609. PMC2829627, F3

PPARγ agonists inhibit Stat3-mediated IL-6 gene expression in myeloma cells. Inactivation of IL-6-activated Stat3 by PPARγ agonists occurs in a PPARγ-dependent manner; however, the molecular mechanisms by which two distinct PPARγ agonists (15d-PGJ2 and troglitazone) suppress IL-6-activated Stat3 in MM cells differ as shown in (a) []. Direct complex formation between phosphorylated Stat3 and PPARγ activated by 15d-PGJ2 prevents Stat3 binding to its cognate response element (SBE) on the promoters of target genes ((a), left). This mode of transcriptional inactivation does not require binding of the activated PPARγ transcription factor to DNA in the promoter region and, thus, can occur in the absence of a PPRE. However troglitazone activated PPARγ promotes redistribution of the corepressor SMRT from PPARγ to phosphorylated Stat3 so that Stat3 can no longer recruit the transcriptional machinery necessary for gene expression ((a), right) []. High levels of IL-6 are found in MM and promote myeloma cell proliferation and survival and indirectly promote tumor-associated angiogenesis. The PPARγ agonists troglitazone and 15d-PGJ2 have been shown to inhibit transcription of the IL-6 promoter driven by C/EBPβ and NF-κB []. Troglitazone-activated PPARγ binds to C/EBPβ preventing binding to its cognate response element on the IL-6 promoter, which is the major mechanistic pathway of troglitazone-mediated downregulation of IL-6 expression. In addition activated PPARγ competes with NF-κB for the PGC-1 coactivator, which leads to decreased NF-κB binding to the κB response element on the IL-6 promoter contributing to inhibition of IL-6 gene expression, albeit to a lesser extent than inhibition of C/EBPβ ((b), left). A slightly different mechanistic emphasis on PPARγ-mediated inhibition of IL-6 gene expression occurs in response to 15d-PGJ2. Although 15d-PGJ2-activated PPARγ inhibits C/EBPβ-mediated transactivation of the IL-6 promoter similarly to troglitazone-activated PPARγ, the predominant mode of inhibition is through 15d-PGJ2-activated PPARγ using the coactivator PGC-1 as a bridging protein to interact with NF-κB to prevent transactivation of the IL-6 promoter. Furthermore, 15d-PGJ2 inactivates NF-κB by inhibiting phosphorylation of IKK and IκB independently of PPARγ activation ((b), right). The schematics in this figure were adapted from [, ].

Candidate Homo sapiens genes, from OCR of the figure and alias matching: STAT3, TRO, EBP
